Reactions and enzymes of one metabolic pathway
- fructose-bisphosphatase (EC 3.1.3.11) [Homo sapiens FBP1, FBP2; Mus musculus Fbp1, Fbp2; Saccharomyces cerevisiae S288C FBP1; Escherichia coli K-12 fbp, yggF, glpX; Arabidopsis thaliana CFBP1, CYFBP; Bacillus subtilis subsp. subtilis str. 168 fbp, glpX]; acid phosphatase (EC 3.1.3.2) [Homo sapiens ACP7, ACP5, ACP1, ACP2, ACP3; Mus musculus Acp7, Acp5, Acp1, Acp2, Acp3; Saccharomyces cerevisiae S288C PHO3, PHO5, PHO11, PHO12, DIA3, LTP1; Escherichia coli K-12 aphA; Arabidopsis thaliana PAP10, PAP11, PAP12, PAP13, PAP15, PAP17, PAP18, PAP19, PAP20, PAP21, PAP22, PAP23]; sugar-phosphatase (EC 3.1.3.23) [Escherichia coli K-12 hxpA, hxpB, ybiV, yidA, yigL; Bacillus subtilis subsp. subtilis str. 168 araL]; inositol-phosphate phosphatase (EC 3.1.3.25) [Homo sapiens IMPA1, IMPA2; Mus musculus Impa1, Impa2; Saccharomyces cerevisiae S288C INM1, INM2; Escherichia coli K-12 suhB; Arabidopsis thaliana HISN7, IMPL1, VTC4; Bacillus subtilis subsp. subtilis str. 168 suhB]; 4-phytase (EC 3.1.3.26); inositol-1,4-bisphosphate 1-phosphatase (EC 3.1.3.57) [Homo sapiens BPNT1, INPP1; Mus musculus Bpnt1, Inpp1; Arabidopsis thaliana SAL1, SAL2, SAL3, SAL4]; L-galactose 1-phosphate phosphatase (EC 3.1.3.93) [Arabidopsis thaliana HISN7, VTC4]: myo-inositol phosphate + H2O = myo-inositol + phosphate
   note: Acts on five of the six isomers of myo-inositol phosphate, all except myo-inositol 2-phosphate, but does not act on myo-inositol bearing more than one phosphate group. It also acts on adenosine 2'-phosphate (but not the 3'- or 5'- phosphates), sn-glycerol 3-phosphate and glycerol 2-phosphate. Two isoforms are known |CITS: [9322233]|.; natural substrates
   ids: KEGG R01185,R01187,R07343; MetaCyc MYO-INOSITOL-1OR-4-MONOPHOSPHATASE-RXN,RXN0-5408; SABIO-RK 1422,1424,9216; BRENDA BR26031
- inositol-3-phosphate synthase (EC 5.5.1.4) [Homo sapiens ISYNA1; Mus musculus Isyna1; Saccharomyces cerevisiae S288C INO1; Arabidopsis thaliana IPS1, IPS2, IPS3]: D-glucose 6-phosphate = 1D-myo-inositol 3-phosphate
   note: natural substrates
   ids: KEGG R07324; MetaCyc MYO-INOSITOL-1-PHOSPHATE-SYNTHASE-RXN; SABIO-RK 1181; BRENDA BR262
Gene names in square brackets are Swiss-Prot proteins with that EC number.

Pathway: myo-inositol biosynthesis (MetaCyc pathway; reactions matched in BKMS-react)